Possible Homo sapiens genes, matched automatically to the figure's text: NLRP3, GPX4, BID, RIPK3, RIPK1, SQSTM1, STEAP3, MLKL, SLC7A11, ACSL4, TFEB

Caption: Integrated network of upstream pathological drivers and regulated cell death pathways in Alzheimer’s disease. Key AD-associated factors, including amyloid β (Aβ), tau pathology, and neuroinflammation, induce shared cellular stress responses such as oxidative stress, mitochondrial dysfunction, proteotoxic stress, iron dyshomeostasis, and lysosomal/autophagy impairment. These stressors collectively promote multiple regulated cell death (RCD) pathways. Apoptosis is mediated via mitochondrial and death receptor signaling. Necroptosis involves RIPK1–RIPK3 signaling and MLKL phosphorylation, contributing to membrane disruption. Pyroptosis is driven by inflammasome activation, leading to caspase-1 activation, gasdermin D (GSDMD) cleavage, and pro-inflammatory cytokine release. Ferroptosis is associated with iron-dependent lipid peroxidation and impaired glutathione peroxidase 4 (GPX4) activity. Autophagy-dependent cell death is linked to defective autophagic flux and lysosomal dysfunction. These pathways are not independent but are coordinated within an interconnected regulatory network, in which shared stress signals and molecular checkpoints modulate pathway crosstalk and influence cell death outcomes in a context-dependent manner. Aβ, amyloid β; AD, Alzheimer’s disease; RCD, regulated cell death; ROS, reactive oxygen species; RIPK, receptor-interacting protein kinase; MLKL, mixed lineage kinase domain-like protein; p-MLKL, phosphorylated MLKL; TNFR, tumor necrosis factor receptor; NLRP3, NOD-like receptor family pyrin domain containing 3; ASC, apoptosis-associated speck-like protein containing a CARD; GSDMD, gasdermin D; Bid, BH3-interacting domain death agonist; tBid, truncated Bid; AIF, apoptosis-inducing factor; Caspase-1, cysteine-aspartic protease-1; Caspase-3, cysteine-aspartic protease-3; Caspase-8, cysteine-aspartic protease-8; BAX, Bcl-2-associated X protein; BAK, Bcl-2 antagonist/killer; MOMP, mitochondrial outer membrane permeabilization; GPX4, glutathione peroxidase 4; GSH, glutathione; PUFA, polyunsaturated fatty acid; ACSL4, acyl-CoA synthetase long-chain family member 4; STEAP3, six-transmembrane epithelial antigen of prostate 3; SLC7A11, solute carrier family 7 member 11 (xCT); Fe2+, ferrous iron; 4-HNE, 4-hydroxynonenal; MDA, malondialdehyde; IL-1β, interleukin-1 beta; IL-18, interleukin-18; TFEB, transcription factor EB
Paper: The Central Role of Neuronal Cell Death in Alzheimer’s Disease Pathobiology. Soyoung Kwak, et al. Biomedicines. 2026 May;14(5). PMC13203600, F1
Pathway figure: Integrated network of upstream pathological drivers and regulated cell death pathways in Alzheimer’s disease
